enviPath rule 4-Nitroaniline derivative + 2-Aminophenol derivative + 4-Aminophenol derivative + 3-Aminophenol derivative + o-Benzoquinone derivative > 4-Nitrophenol derivative + vic-Dihydroxybenzenoid + 1,4-Dihydroxybenzenoid + 1,3-Dihydroxybenzenoid: [#7;AH2][c:1]1[c:6][c:7][c:8][c:4](-[#8:9]([H]))[c:5]1>>[#8]([H])-[c:1]1[c:6][c:7][c:8][c:4](-[#8:9]([H]))[c:5]1

[#7;AH2][c:1]1[c:6][c:7][c:8][c:4](-[#8:9]([H]))[c:5]1
[#8]([H])-[c:1]1[c:6][c:7][c:8][c:4](-[#8:9]([H]))[c:5]1